# Map2k1 (mitogen-activated protein kinase kinase 1)

Organism: Mus musculus
Source: PhosphoSitePlus kinase-substrate dataset
Notation: residue and position, then seven residues on each side, with modifiable residues in lower case

Substrates (6):
- Mapk1 (mitogen-activated protein kinase 1): Y185 HtGFLtEyVAtRWYR in Pkinase (in vitro, rat kinase); T183 HDHtGFLtEyVAtRW in Pkinase (in vitro, rat kinase); Y185 HtGFLtEyVAtRWYR in Pkinase (in vivo and in vitro, human kinase); T183 HDHtGFLtEyVAtRW in Pkinase (in vivo and in vitro, human kinase); Y185 HtGFLtEyVAtRWYR in Pkinase (in vitro, rabbit kinase); T183 HDHtGFLtEyVAtRW in Pkinase (in vitro, rabbit kinase); Y185 HtGFLtEyVAtRWYR in Pkinase (in vivo and in vitro); T183 HDHtGFLtEyVAtRW in Pkinase (in vivo and in vitro)
- Mapk3 (mitogen-activated protein kinase 3): T203 HDHtGFLtEyVAtRW in Pkinase (in vitro, rat kinase); Y205 HtGFLtEyVAtRWyR in Pkinase (in vitro, rat kinase); T203 HDHtGFLtEyVAtRW in Pkinase (in vivo, human kinase); Y205 HtGFLtEyVAtRWyR in Pkinase (in vivo, human kinase); T203 HDHtGFLtEyVAtRW in Pkinase (in vivo and in vitro); Y205 HtGFLtEyVAtRWyR in Pkinase (in vivo and in vitro)
- Myod1 (myogenic differentiation 1): Y156 ILRNAIRyIEGLQAL in HLH (in vivo, human kinase); Y156 ILRNAIRyIEGLQAL in HLH (in vitro)
- Npas4 (neuronal PAS domain protein 4): S580 KLPPsPSsPGNGDCT (in vivo and in vitro, human kinase); T427 LVCTPPYtPHQPGGC (in vivo and in vitro, human kinase); T423 LSKDLVCtPPYtPHQ (in vivo and in vitro, human kinase); S615 GLLtPEAsPVKQSFF (in vivo and in vitro, human kinase); T611 LVPEGLLtPEAsPVK (in vivo and in vitro, human kinase); S577 LYEKLPPsPSsPGNG (in vivo and in vitro, human kinase)
- Pparg (peroxisome proliferator activated receptor gamma): S133 PHEEPSNsLMAIECR (in vitro, human kinase)
- Raf1 (Raf1 proto-oncogene, serine/threonine kinase): S338 RPRGQRDssyyWEIE (in vivo, human kinase)
